4-hydroxybutylglucosinolate (cpd26623) in ModelSEED biochemistry

formula C11H20NO10S2, charge -1, mass 391.0; SMILES O=S(=O)([O-])O/N=C(/CCCCO)S[C@@H]1O[C@H](CO)[C@@H](O)[C@H](O)[C@H]1O; InChIKey QHIATSAYASRLEY-IIPHORNXSA-M

Synonyms: beta-D-glucopyranose, 1-thio-, 1-[5-hydroxy-N-(sulfooxy)pentanimidate]

MetaCyc CPDQT-274

Formed in:
- Glucoraphanin <=> 4-hydroxybutylglucosinolate (rxn27065)
Consumed in:
- Benzoyl-CoA + 4-hydroxybutylglucosinolate <=> CoA + 4-benzoyloxybutylglucosinolate (rxn21837)
- Sinapoyl-CoA + 4-hydroxybutylglucosinolate <=> CoA + 4-sinapoyloxybutylglucosinolate (rxn21839)